Transport systems of one family in the Transporter Classification Database (Transmembrane 1-electron transfer carriers).

Substrates: NADH, ubiquinones
Proteins: ahpF (P42974) - NADH dehydrogenase - Bacillus subtilis (strain 168); yfhS (O31585) - Uncharacterized protein YfhS - Bacillus subtilis (strain 168); yjlC (O34633) - Uncharacterized protein YjlC - Bacillus subtilis (strain 168)

This is Family 5.B.17 (TC 5.B.17).